Organism: Mus musculus

Ligands in cell-cell communication lists:
[this receptor] (Leucine-rich repeat and fibronectin type-III domain-containing protein 5): listed by ConnectomeDB2025; PMID 18227064

Receptor: Lrfn5
Protein name: Leucine-rich repeat and fibronectin type-III domain-containing protein 5